Relations of Homo sapiens TNFRSF19 in Comparative Toxicogenomics Database, through Pathway Commons
This database curates links between chemicals and genes. Its gene-to-gene pairs are inferred by rule, often only because both genes are linked to the same chemical, so the cited papers may not show a direct effect.

TNFRSF19 has its expression controlled by NOG [PMID 27188386]; TGFB1 [PMID 30165855].
TNFRSF19 is affected by (-)-epigallocatechin 3-gallate [PMID 22079256]; 17beta-estradiol [PMID 20660070, 23373633, 30165855]; 17beta-hydroxy-5alpha-androstan-3-one [PMID 29581250]; 2,3,7,8-tetrachlorodibenzodioxine [PMID 20106945, 21632981]; 2-methylcholine [PMID 21179406]; 5-fluorouracil [PMID 24737281]; 8-Br-cAMP [PMID 20147733, 22079614]; Arsenic [PMID 24675094, 32525701]; CGP 52608 [PMID 28238834]; Docetaxel [PMID 33770205]; FR900359 [PMID 37730182]; N(alpha)-methyl-L-tryptophan [PMID 31054353]; N,N-diethyl-m-toluamide [PMID 27091632]; S-(1,2-dichlorovinyl)-L-cysteine [PMID 33725128]; Vincristine [PMID 23649840]; acrylamide [PMID 32763439]; aflatoxin B1 [PMID 27153756]; aflatoxin M1 [PMID 30928695]; aldehyde [PMID 25014914]; all-trans-retinoic acid [PMID 16604517, 17187358, 21934132, 23724009]; aristolochic acid A [PMID 33212167]; azathioprine [PMID 22623647]; benzo[a]pyrene [PMID 20106945, 21632981, 26238291, 27901495, 30157460]; benzo[a]pyrene diol epoxide I [PMID 17944540, 20382639]; benzo[e]pyrene [PMID 30157460].
TNFRSF19 is affected by beta-naphthoflavone [PMID 19737606]; bilirubin IXalpha [PMID 20196124]; bisphenol A [PMID 25181051, 27685785, 30903817]; butanal [PMID 26079696]; calcitriol [PMID 16002434, 26485663]; cannabidiol [PMID 27932991]; carbamazepine [PMID 25979313]; cisplatin [PMID 27392435]; cyclosporin A [PMID 21632981, 25562108]; cytarabine [PMID 33770205]; diallyl trisulfide [PMID 34995734]; dorsomorphin [PMID 27188386]; ethyl methanesulfonate [PMID 23649840]; garcinol [PMID 33770205]; iron dichloride [PMID 35984750]; melphalan [PMID 22363485]; mercury dibromide [PMID 26272509, 27188386]; methapyrilene [PMID 30157460]; methyl methanesulfonate [PMID 23649840]; methylmercury chloride [PMID 28001369]; p-chloromercuribenzoic acid [PMID 26272509, 27188386]; panobinostat [PMID 33770205]; paracetamol [PMID 17562736, 25704631]; pentanal [PMID 26079696]; phenylmercury acetate [PMID 26272509, 27188386].
TNFRSF19 is affected by potassium chromate [PMID 22079256]; progesterone [PMID 20660070, 21795739]; propanal [PMID 26079696]; propionic acid [PMID 31526819]; quercetin [PMID 21632981]; sodium arsenite [PMID 25493608, 34032870]; sunitinib [PMID 31533062]; trichostatin A [PMID 24935251, 28542535]; urethane [PMID 28818685]; valproic acid [PMID 23179753, 24383497, 24935251, 25979313, 27188386].
TNFRSF19 is in a complex with RORA.